Pathway figure: Comparative analysis of seed transcriptomes of ambient ozone-fumigated 2 different rice cultivars
Paper: PMC4091349
